iJN1463: Plant growth promoting
Organism: Pseudomonas putida KT2440
4 reactions and 4 genes.

reaction | equation | compartment | EC | gene rule | PMID
LTDCL: L-Tryptophan decarboxy-lyase | H+ + L-Tryptophan => CO2 + Tryptamine cytosol | cytosol | 4.1.1.28 | PP_2552 | -
TRYPTAOX: Tryptamine:oxygen oxidoreductase(deaminating)(flavin-containing) | H2O + O2 + Tryptamine cytosol => Hydrogen peroxide + Indole 3 acetaldehyde + Ammonium | cytosol | 1.4.3.4, 1.4.3.22, 1.4.3.6, 1.4.3.21, 1.5.3.17, 1.4.3.5 | PP_4983 | -
ALDD20x: Aldehyde dehydrogenase (indole-3-acetaldehyde, NAD) | H2O + Indole 3 acetaldehyde + NAD+ => 2 H+ + Indole 3 acetate + NADH | cytosol | 1.2.1.3 | aldB-I or PP_2694 | -
3HLYTCL: 3-Hydroxy-L-tyrosine carboxy-lyase | 3,4-Dihydroxy-L-phenylalanine + H+ => CO2 + Dopamine | cytosol | 4.1.1.28 | PP_2552 | -

Genes: PP_2552, PP_4983, aldB-I, PP_2694